A compound

Properties
* Formula: C22H14
* Exact mass: 278.1096
* Mol weight: 278.34

The compound described above: Picene
KEGG compound C19500
Also called: Benzo[a]chrysene

Cross-references
* CAS: 213-46-7
* PubChem: 124490172
* ChEBI: 33090
